curcuminoid biosynthesis (MetaCyc pathway; reactions matched in BKMS-react)

- caffeoyl-CoA O-methyltransferase (EC 2.1.1.104) [Arabidopsis thaliana At1g67980, At4g26220, CCOAOMT1]; tricin synthase (EC 2.1.1.175): S-adenosyl-L-methionine + caffeoyl-CoA = S-adenosyl-L-homocysteine + feruloyl-CoA
   note: natural substrates
   ids: KEGG R01942; MetaCyc CAFFEOYL-COA-O-METHYLTRANSFERASE-RXN; SABIO-RK 1995; BRENDA BR43863
- phenylpropanoylacetyl-CoA synthase (EC 2.3.1.218): feruloyl-CoA + malonyl-CoA = feruloylacetyl-CoA + CO2 + CoA
   note: diketide-CoA synthase (DCS); natural substrates
   ids: KEGG R08806; MetaCyc RXN-11221; BRENDA BR50410
- phenylpropanoylacetyl-CoA synthase (EC 2.3.1.218): 4-coumaroyl-CoA + malonyl-CoA = (4-coumaroyl)acetyl-CoA + CO2 + CoA
   note: diketide-CoA synthase (DCS); natural substrates
   ids: KEGG R08805; MetaCyc RXN-11220; BRENDA BR50411
- 4-coumarate-CoA ligase (EC 6.2.1.12) [Arabidopsis thaliana 4CL1, 4CL2, 4CL3, 4CL4, 4CLL1, 4CLL2, 4CLL3, 4CLL6, 4CLL8]; medium-chain acyl-CoA ligase (EC 6.2.1.2) [Homo sapiens ACSM2A, ACSM2B, ACSF2, ACSL3, ACSL6, ACSM1, ACSM3, ACSM4, ACSM5, ACSM6; Mus musculus Acsf2, Acsl3, Acsl6, Acsm1, Acsm2, Acsm3, Acsm4, Acsm5; Arabidopsis thaliana AAE11, AAE7]; phenylacetate-CoA ligase (EC 6.2.1.30) [Escherichia coli K-12 paaK]: ATP + 4-coumarate + CoA = AMP + diphosphate + 4-coumaroyl-CoA
   note: natural substrates
   ids: KEGG R01616; MetaCyc 4-COUMARATE--COA-LIGASE-RXN; SABIO-RK 1761; BRENDA BR63
- no enzyme assigned: 4-coumaroylacetyl-CoA + H2O = 4-coumaroyl-diketide + coenzyme A + H+
   note: natural substrates
   ids: MetaCyc RXN-11254
- no enzyme assigned: feruloyl diketide + (E)-4-coumaroyl-CoA + H+ = demethoxycurcumin + coenzyme A + CO2
   note: natural substrates
   ids: MetaCyc RXN-21156
- no enzyme assigned: 4-coumaroyl-diketide + (E)-4-coumaroyl-CoA + H+ = bisdemethoxycurcumin + coenzyme A + CO2
   note: natural substrates
   ids: MetaCyc RXN-21157
- no enzyme assigned: feruloyl diketide + feruloyl-CoA + H+ = curcumin + coenzyme A + CO2
   note: natural substrates
   ids: MetaCyc RXN-21155
- no enzyme assigned: 4-coumaroyl-diketide + feruloyl-CoA + H+ = demethoxycurcumin + coenzyme A + CO2
   note: A polyketide synthase from the plant |FRAME: TAX-136217| (turmeric). Three isoforms exist, |FRAME: G-11801|, |FRAME: G-11802| and |FRAME: G-11803|. While CURS1 and CURS2 prefer feruloyl-CoA as a starter substrate (cf. |FRAME: RXN-11226 "EC 2.3.1.ag, curcumin synthase"|), CURS3 can accept 4-coumaroyl-CoA equally well |CITS: [19622354]|.; natural substrates
   ids: MetaCyc RXN-21158
- no enzyme assigned: feruloylacetyl-CoA + H2O = feruloyl diketide + coenzyme A + H+
   note: natural substrates
   ids: MetaCyc RXN-21154
Gene names in square brackets are Swiss-Prot proteins with that EC number.